Organism: Oleidesulfovibrio alaskensis (strain ATCC BAA-1058 / DSM 17464 / G20) (Desulfovibrio alaskensis)

Sub-pathway: UDP from UMP (UMPK route)
Step 1 of 1: Uridylate kinase, gene pyrH (Dde_1129), UniProt Q313G6, EC 2.7.4.22
  UMP + ATP = UDP + ADP [RHEA:24400]
  Regulation: Inhibited by UTP.
  Location: Cytoplasm
  Function: Catalyzes the reversible phosphorylation of UMP to UDP.
  Evidence for the pathway: by sequence model

Sub-pathway: CTP from UDP
Step 2 of 2: CTP synthase, gene pyrG (Dde_1765), UniProt Q310T4, EC 6.3.4.2
  UTP + L-glutamine + ATP + H2O = CTP + L-glutamate + ADP + phosphate + 2 H(+) [RHEA:26426]
  L-glutamine + H2O = L-glutamate + NH4(+) [RHEA:15889]
  UTP + NH4(+) + ATP = CTP + ADP + phosphate + 2 H(+) [RHEA:16597]
  Regulation: Allosterically activated by GTP, when glutamine is the substrate; GTP has no effect on the reaction when ammonia is the substrate. The allosteric effector GTP functions by stabilizing the protein conformation that binds the tetrahedral intermediate(s) formed during glutamine hydrolysis. Inhibited by the product CTP, via allosteric rather than competitive inhibition.
  Function: Catalyzes the ATP-dependent amination of UTP to CTP with either L-glutamine or ammonia as the source of nitrogen. Regulates intracellular CTP levels through interactions with the four ribonucleotide triphosphates.
  Evidence for the pathway: by sequence model

Pathway: CTP biosynthesis via de novo pathway (pyrimidine metabolism) in Oleidesulfovibrio alaskensis (strain ATCC BAA-1058 / DSM 17464 / G20) (Desulfovibrio alaskensis).
